One subsystem of Published model iZM363, a genome-scale metabolic model of an organism that the file does not name: 1 reaction.
The model file names no subsystems; reactions are grouped by the subsystem or pathway that their identifiers have in BiGG, VMH, KEGG or MetaCyc, so a group may be only a fragment of its pathway.

reaction | equation | compartment | EC | gene rule | PMID
C180SN | Acetoacetyl-ACP + 23 H+ + 8 Malonyl-[acyl-carrier protein] + 16 NADPH => 8 ACP + 8 CO2 + 8 H2O + 16 NADP+ + octaACP | no Compartment | - | - | -

Subsystem: Fatty acid synthesis